Reaction: remazole black-GR (MNXM130262) + H2O2 (MNXM732620) = Oxidized reactive black 5 (MNXM729248) + 2 H2O (WATER)
Not balanced or not checked.
Compounds:
- remazole black-GR (MNXM130262; chebi:53731), C26H21N5Na4O19S6, charge 0, SMILES NC1=C2C(=CC(S(=O)(=O)[O-])=C1/N=N/C1=CC=C(S(=O)(=O)CCOS(=O)(=O)[O-])C=C1)C=C(S(=O)(=O)[O-])C(/N=N/C1=CC=C(S(=O)(=O)CCOS(=O)(=O)[O-])C=C1)=C2O.[Na+].[Na+].[Na+].[Na+]
- H2O2 (MNXM732620; chebi:16240), H2O2, charge 0, SMILES [H]OO[H]
- Oxidized reactive black 5 (MNXM729248; keggC:C16002)
- H2O (WATER; mnx:WATER), H2O, charge 0, SMILES [H]O[H]

The same reaction in each source database:
- KEGG: Reactive black 5 + Hydrogen peroxide <=> Oxidized reactive black 5 + 2 H2O

Names: reactive-black-5:hydrogen-peroxide oxidoreductase; versatile peroxidase
EC numbers: 1.11.1.16 (versatile peroxidase)
Source identifiers: KEGG R07612
MetaNetX MNXR111215
